# Vortioxetine hemihydrobromide (USAN)
KEGG drug D12544

Properties:
  Formula: (C18H22N2S)2. HBr
  Exact mass: 676.2269
  Mol weight: 677.81

Efficacy:
  Antidepressant, Antianxiety, Serotonin reuptake inhibitor, Serotonin receptor antagonist/agonist

Targets:
  SLC6A4 (HTT)
  HTR3
  HTR1A

Pathways of the targets:
  Neuroactive ligand-receptor interaction (hsa04080)
  Serotonergic synapse (hsa04726)

Metabolism:
  Enzyme: CYP2D6; CYP3A4, CYP3A5, CYP2C19, CYP2C9, CYP2A6, CYP2C8, CYP2B6

Class:
  Neuropsychiatric agent
  DG01483  5-HT1A-receptor agonist
  Gastrointestinal agent
  DG01489  5-HT3-receptor antagonist
  Metabolizing enzyme substrate
  DG01638  CYP2A6 substrate
  DG02919  CYP2B6 substrate
  DG02918  CYP2C8 substrate
  DG01642  CYP2C9 substrate
  DG01639  CYP2C19 substrate
  DG01644  CYP2D6 substrate
  DG01633  CYP3A/CYP3A4 substrate
  DG02913  CYP3A4 substrate
  DG02925  CYP3A5 substrate

Classification:
  Anatomical Therapeutic Chemical (ATC) classification > N NERVOUS SYSTEM > N06 PSYCHOANALEPTICS > N06A ANTIDEPRESSANTS > N06AX Other antidepressants > N06AX26 Vortioxetine
  Drug groups > Neuropsychiatric agent > DG01483  5-HT1A-receptor agonist > DG00965  Vortioxetine
  Drug groups > Gastrointestinal agent > DG01489  5-HT3-receptor antagonist > DG00965  Vortioxetine
  Drug groups > Metabolizing enzyme substrate > DG01638  CYP2A6 substrate > DG00965  Vortioxetine
  Drug groups > Metabolizing enzyme substrate > DG02919  CYP2B6 substrate > DG00965  Vortioxetine
  Drug groups > Metabolizing enzyme substrate > DG02918  CYP2C8 substrate > DG00965  Vortioxetine
  Drug groups > Metabolizing enzyme substrate > DG01642  CYP2C9 substrate > DG00965  Vortioxetine
  Drug groups > Metabolizing enzyme substrate > DG01639  CYP2C19 substrate > DG00965  Vortioxetine
  Drug groups > Metabolizing enzyme substrate > DG01644  CYP2D6 substrate > DG00965  Vortioxetine
  Drug groups > Metabolizing enzyme substrate > DG01633  CYP3A/CYP3A4 substrate > DG02913  CYP3A4 substrate > DG00965  Vortioxetine
  Drug groups > Metabolizing enzyme substrate > DG02925  CYP3A5 substrate > DG00965  Vortioxetine
  Target-based classification of drugs > G Protein-coupled receptors > Rhodopsin family > Serotonin > HTR1A
  Target-based classification of drugs > Ion channels > Ligand-gated ion channels > Serotonin > HTR3
  Target-based classification of drugs > Transporters > Solute carrier family > SLC6 > SLC6A4 (HTT)
  Drug metabolizing enzymes and transporters [br08309.html] > Drug metabolizing enzymes

Comment:
  Fluoxetine derivatives, thioether type
  ATC code: N06AX26
  Chemical structure group: DG00965
  Product (DG00965): D10185<JP/US>

Cross-references:
  CAS: 1678502-74-3
  PubChem: 497620957
